Reaction: Phosphatidylethanolamine(18:1(9Z)/16:1(9Z)) (MNXM1093877) + CMP (MNXM1103302) = CDP-ethanolamine (MNXM1103456) + 1,2-Diacyl-sn-glycerol (1-(9Z)-octadecenoyl,2-(9Z)-hexadecenoyl, 18:1(9Z)/16:1(9Z)) (MNXM147343)
Not balanced or not checked.
Compounds:
- Phosphatidylethanolamine(18:1(9Z)/16:1(9Z)) (MNXM1093877; biggM:pe1819Z1619Z)
- CMP (MNXM1103302; chebi:60377), C9H12N3O8P, charge -2, SMILES NC1=NC(=O)N([C@@H]2O[C@H](COP(=O)([O-])[O-])[C@@H](O)[C@H]2O)C=C1
- CDP-ethanolamine (MNXM1103456; chebi:57876), C11H19N4O11P2, charge -1, SMILES NC1=NC(=O)N([C@@H]2O[C@H](COP(=O)([O-])OP(=O)([O-])OCC[NH3+])[C@@H](O)[C@H]2O)C=C1
- 1,2-Diacyl-sn-glycerol (1-(9Z)-octadecenoyl,2-(9Z)-hexadecenoyl, 18:1(9Z)/16:1(9Z)) (MNXM147343; biggM:12dgr1819Z1619Z)

The same reaction in each source database:
- BiGG: CMP C9H12N3O8P + H+ + Phosphatidylethanolamine(18:1(9Z)/16:1(9Z)) = CDPethanolamine C11H19N4O11P2 + 1,2-Diacyl-sn-glycerol (1-(9Z)-octadecenoyl,2-(9Z)-hexadecenoyl, 18:1(9Z)/16:1(9Z))

Names: CDP-ethanolamine: diacylglycerol ethanolamine phosphotransferase (18:1(9Z)/16:1(9Z))

Source identifiers: BiGG ETHAPT_OLE_HDE_c
MetaNetX MNXR156258
